Synaptic adhesion-like molecules

Organism: Homo sapiens
Source: Reactome R-HSA-8849932

Parent pathway: Protein-protein interactions at synapses

Recruitment of receptors and ion channels to the postsynaptic membrane is the last step in synapse formation. Many of these proteins interact directly or indirectly with postsynaptic density-95 (PSD95)/Discs large/zona occludens-1 (PDZ) proteins, thus linking them to the postsynaptic scaffold and providing a mechanism for both retaining the protein at the synapse and keeping its proximity to signaling molecules known to associate with PDZ proteins (Wang et al. 2006, Morimura et al. 2006, Ko et al. 2006, Nourry et al. 2003, Kim & Sheng 2004, Montgomery et al. 2004, Sheng and Kim 2011). The synaptic adhesion-like molecules (SALM) family belongs to the superfamily of leucine-rich repeat (LRR)-containing adhesion molecules, alternatively referred to as LRFN (leucine-rich repeat and fibronectin III domain-containing) is synapse adhesion molecule linked to NMDA and AMPA receptors. It includes five known members (SALMs 1-5 or LRFN1-5), which have been implicated in the regulation of neurite outgrowth and branching, and synapse formation and maturation. SALM proteins are distributed to both dendrites and axons in neurons (Ko et al. 2006, Wang et al. 2006, Sebold et al. 2012). The family members, SALM1-SALM5, have a single transmembrane (TM) domain and contain extracellular leucine-rich repeats, an Ig C2 type domain, a fibronectin type III domain, and an intracellular postsynaptic density-95 (PSD-95)/Discs large/zona occludens-1 (PDZ) binding domain, which is present on all members except SALM4 and SALM5 (Ko et al. 2006, Wang et al.2006, Morimura et al. 2006).
References, PMID: 15095012, 21736948, 15378037, 22046028, 22174418, 16828986, 16495444, 16630835, 12709532

Steps (the source gives no order; links and order are inferred where one step's product is used by another):

Step 1: PSD-95 binds NMDA receptor
Many membrane proteins that contain a PDZ-binding domain require an interaction with a PDZ protein for correct targeting to the cell surface (Zheng et al. 2011). N-methyl-D-aspartate (NMDA) receptor interact with postsynaptic density protein (PSD-95) and the PSD-95 family might serve to anchor NMDA receptors to the submembrane cytoskeleton and aid in the assembly of signal transduction complexes at postsynaptic sites (Niethammer et al. 1996, Kornau et al. 1995, Sans et al. 2000).
NMDA receptor complex + DLG4 -> NMDAR:PSD-95
Takes place in: plasma membrane
Where:
  NMDA receptor complex = complex of L-Glu, NMDA receptor, Gly
  L-Glu = L-glutamate(1-)
  NMDA receptor = complex of 2 NR2 subunits, 2 GRIN1
  NR2 subunits = any of GRIN2A, GRIN2B, GRIN2C, GRIN2D
  Gly = glycine zwitterion
  NMDAR:PSD-95 = complex of NMDA receptor complex, DLG4
References, PMID: 8601796, 21498811, 7569905, 10648730
Next: step 2

Step 2: SALM1 binds NMDA receptor
SALM1 interacts with and recruits NMDA receptors to early synapses. NMDA receptors are involved in the development of excitatory synapse by interacting with PDZ proteins of the PSD-95 family through its NR2 subunits. SALM1 can directly interact with the extracellular domain of the NR1 subunit of NMDA receptor or indirectly by binding to PSD-95, which may recruit NMDA receptor via the NR2 subunits of NMDA receptors (Wang et al. 2006, Niethammer et al. 1996, Kornau et al. 1995). SALM1 also often localizes with the NR1 subunit of NMDA receptors in hippocampal and cerebellar neurons (Thevenon et al., 2015).
NMDAR:PSD-95 + LRFN2 -> SALM1:NMDAR:PSD-95
Takes place in: plasma membrane
Where:
  SALM1:NMDAR:PSD-95 = complex of NMDAR:PSD-95, LRFN2
References, PMID: 8601796, 7569905, 16495444, 14684436, 26486473

Step 3: SALM4 binds flotillin-1
SALM4 induces neurite branching by binding to flotillin-1, a lipid raft-associated protein that interacts with NMDA receptors (Swanwick et al. 2009, 2010).
LRFN3 + FLOT1(FLOT2) -> SALM4:FLOT1(FLOT2)
Takes place in: plasma membrane
Where:
  FLOT1(FLOT2) = any of FLOT2, FLOT1
  SALM4:FLOT1(FLOT2) = complex of LRFN3, FLOT1(FLOT2)
References, PMID: 19298817, 20600927

Step 4: SALMs 1-3 bind to PSD-95 family members
SALMs 1-3 interact with the PDZ domain containing proteins PSD 95 (DLG4) and synapse associated protein 97 (SAP97 or DLG1) and SAP102 (DLG3), based on yeast 2-hybrid assays (Wang et al. 2006, Ko et al. 2006) and coimmunoprecipitations from detergent solubilized brain (Wang et al. 2006, Ko et al. 2006, Mah et al. 2010) and transiently transfected mammalian cells (Morimura et al., 2006, Wang et al. 2006). PDZ proteins play a central role in organizing functionally diverse membrane proteins at the synapse (Wang et al. 2006, Zheng et al. 2011). PSD-95 family members are abundant postsynaptic scaffolding proteins at excitatory synapses. SALM1 (Wang et al. 2006), SALM2 (Ko et al. 2006), SALM3 and SALM5 (Mah et al. 2010) proteins are enriched in synaptic fractions. SALM5 forms a weak complex with PSD-95, an abundant postsynaptic scaffolding protein at excitatory synapse most likely through indirect interactions (Mah et al. 2010). SALM3 and SALM5, but not other SALMs, induce presynaptic differentiation in contacting axons (Mah et al. 2010).
SALM1,2,3 + PSD-95 family -> SALMs 1-3:PSD-95 family
Takes place in: plasma membrane
Where:
  SALM1,2,3 = any of LRFN1, LRFN2, LRFN4
  PSD-95 family = any of DLG1, DLG4, DLG3
  SALMs 1-3:PSD-95 family = complex of SALM1,2,3, PSD-95 family
References, PMID: 20410109, 16828986, 16495444, 16630835

Step 5: SALMs1-3 bind each other in cis interactions
SALM1, SALM2, and SALM3 form homo- and heteromeric complexes in a cis manner. These SALMs 1-3 coimmunoprecipitate with each other in extracts from brain. Whether the homo and heteromeric complexes formed between SALMs 1-3 contribute to synapse formation or neurite outgrowth remains to be determined (Seabold et al. 2008).
2 SALM1,2,3 -> SALM1,2,3 dimer
Takes place in: plasma membrane
Where:
  SALM1,2,3 dimer = complex of 2 SALM1,2,3
References, PMID: 18227064

Step 6: SALMs 1-4 bind reticulon 3
In the brain, reticulon 3 (RTN3) tightly associates with SALM2 and SALM3 to form a complex, and interacts relatively weakly with SALM1 and SALM4. This interaction is mediated by the LRR domain in SALMs (Chang et al. 2010).
SALM2,3(SALM1,4) + RTN3 -> SALM2,3(SALM1,4):RTN3
Takes place in: plasma membrane
Where:
  SALM2,3(SALM1,4) = any of LRFN3, LRFN2, LRFN1, LRFN4
  SALM2,3(SALM1,4):RTN3 = complex of SALM2,3(SALM1,4), RTN3
References, PMID: 19681166

Step 7: SALM3 binds LAR-RPTP
SALM3 interacts with LAR family receptor protein tyrosine phosphatases (LAR-RPTPs) in a transynaptic manner that is dependent upon a splice insert in LAR-RPTPs. This interaction regulates SALM3 dependent presynaptic differentiation (Li et al. 2015). SALM3 knockout mice have fewer excitatory synapsese, but normal plasticity in the hippocampus. However, they are hypoactive, suggesting SALM3 influences locomotion behavior (Li et al. 2015).
LRFN4 + PTPRF, PTPRS, PTPRD -> SALM3:LAR-RPTPs
Takes place in: plasma membrane
Where:
  PTPRF, PTPRS, PTPRD = any of PTPRF, PTPRD, PTPRS
  SALM3:LAR-RPTPs = complex of LRFN4, PTPRF, PTPRS, PTPRD
References, PMID: 26321637

Step 8: SLAM2 binds AMPA and NMDA receptors
SALM2 coimmunoprecipitates with NMDAR and AMPAR subunits isolated from detergent-solubilized brain (Ko et al. 2006). SALM2 co localizes with both pre- and post-synaptic proteins at excitatory synapses in mature neurons. SALM2 associates with AMPA receptors and, to a lesser extent, with NMDA receptors in hippocampal cultures. SALM2 appears to promote the maturation, but not the formation, of excitatory synapses, in line with the fact that synaptic localization of AMPA receptors occurs at late stages of excitatory synaptic development (Ko et al. 2006, Nam et al. 2011).
LRFN1 + AMPA, NMDA receptors -> SALM2:AMPA, NMDA receptors
Takes place in: plasma membrane
Where:
  AMPA, NMDA receptors = any of Ca permeable AMPA receptors, NMDA receptor complex
  Ca permeable AMPA receptors = any of AMPA receptors containing GluR1 (heteromers), GluR1 receptors
  AMPA receptors containing GluR1 (heteromers) = complex of 2 GluR3/GluR4, 2 GRIA1
  GluR3/GluR4 = any of GRIA3, GRIA4
  GluR1 receptors = complex of 4 GRIA1
  SALM2:AMPA, NMDA receptors = complex of LRFN1, AMPA, NMDA receptors
References, PMID: 21736948, 16630835

Participating genes (21): DLG1, DLG3, DLG4, FLOT1, FLOT2, GRIA1, GRIA3, GRIA4, GRIN1, GRIN2A, GRIN2B, GRIN2C, GRIN2D, LRFN1, LRFN2, LRFN3, LRFN4, PTPRD, PTPRF, PTPRS, RTN3